Ectoine biosynthesis in Alkalilimnicola ehrlichii (strain ATCC BAA-1101 / DSM 17681 / MLHE-1)

Class: Amine and polyamine biosynthesis

Sub-pathway: L-ectoine from L-aspartate 4-semialdehyde
Step 3 of 3: L-ectoine synthase, gene ectC (Mlg_1190), UniProt Q0A9E8, EC 4.2.1.108
  (2S)-4-acetamido-2-aminobutanoate = L-ectoine + H2O [RHEA:17281]
  Function: Catalyzes the circularization of gamma-N-acetyl-alpha,gamma-diaminobutyric acid (ADABA) to ectoine (1,4,5,6-tetrahydro-2-methyl-4-pyrimidine carboxylic acid), which is an excellent osmoprotectant.
  Evidence for the pathway: by sequence model
